GAR (cpd02394) in ModelSEED biochemistry

formula C7H14N2O8P, charge -1, mass 286.0; SMILES [NH3+]CC(=O)N[C@@H]1O[C@H](COP(=O)([O-])[O-])[C@@H](O)[C@H]1O; InChIKey OBQMLSFOUZUIOB-SHUUEZRQSA-M

Synonyms: 5'-Phosphoribosylglycinamide; 5'-p-ribosylglycinamide; 5'-p-ribosylglycineamide; 5'-phosphoribosylglycinamide; 5'-phosphoribosylglycineamide; 5-phospho-beta-D-ribosyl-glycineamide; 5-phospho-ribosyl-glycineamide; Glycinamide ribonucleotide

KEGG C03838; MetaCyc 5-PHOSPHO-RIBOSYL-GLYCINEAMIDE; ChEBI 143788; BiGG gar

Formed in:
- ATP + Glycine + 5-Phosphoribosylamine <=> ADP + Phosphate + H+ + GAR (rxn02895, EC 6.3.4.13)
- 2 H+ + Tetrahydrofolate + N-Formyl-GAR <=> H2O + 5-10-Methenyltetrahydrofolate + GAR (rxn03005, EC 2.1.2.2)
- GAR [inside] <=> GAR [outside] (rxn32322)
Consumed in:
- 10-Formyltetrahydrofolate + GAR <=> H+ + Tetrahydrofolate + N-Formyl-GAR (rxn03004, EC 2.1.2.2)
- ATP + Formate + GAR <=> ADP + Phosphate + H+ + N-Formyl-GAR (rxn04783, EC 2.1.2.-)
- GAR + FORMYL-THF-GLU-N <=> H+ + N-Formyl-GAR + THF-GLU-N (rxn43869, EC 2.1.2.2)